Pathway figure: Key molecular pathways activated in CD44+/CD24−/low breast cancer stem cells contributing to radiation resistance
Paper: Molecular Mechanisms of Radiation Resistance in Breast Cancer: A Systematic Review of Radiosensitization Strategies. Emma Mageau, et al. Curr Issues Mol Biol. 2025 Aug;47(8). PMC12384436, F4
Text mining of the figure suggests these Homo sapiens genes: CD44, ATM, CD24, IFIT2, MTOR

Caption: Key molecular pathways activated in CD44+/CD24−/low breast cancer stem cells contributing to radiation resistance. Schematic representation of molecular targets and signaling pathways associated with radiation resistance in breast cancer stem cells exhibiting the CD44+/CD24−/low phenotype. CD44-mediated signaling has been linked to the upregulation of ALDH1, IFIT2, ATM, and the mTOR pathway, including its downstream effector phosphorylated S6 kinase 1 (p-S6K1). These factors contribute to enhanced DNA repair capacity, survival, and resistance to radiotherapy. The tumor microenvironment further enhances these characteristics in breast cancer through the secretion of interleukin-6 (IL-6) and platelet-derived growth factors from cancer-associated fibroblasts. Tumor-associated macrophages further contribute to therapy resistance through the secretion of interleukin-10 (IL-10). Created in BioRender. Mageau, E. (2025) https://BioRender.com/c6b46ka
